A compound

Properties:
- Formula: C25H37NO8S
- Exact mass: 511.224
- Mol weight: 511.6282

This compound is omega-Carboxy-N-acetyl-LTE4.
KEGG compound C11629
Also called: (7E,9E,11Z,14Z)-(5S,6R)-6-((N-Acetyl)cystein-S-yl)-5-hydroxyeicosa-7,9,11,14-tetraen-1,20-dioate; omega-COOH-LTE4NAc

Cross-references:
- PubChem: 13794
- ChEBI: 10613
- NIKKAJI: J2.775.648D
